idrapril
Cavia, Comparative Toxicogenomics Database, MeSH C076966

Effects on cell and tissue processes:
- idrapril results in decreased regulation of blood pressure, in Cardiovascular System (PMID 1383623)
